phospholipases

Organisms with evidence: Glycine max, Populus trichocarpa, Chlamydomonas reinhardtii, Arabidopsis thaliana
Source: PlantCyc 17.0

Reactions in order:
1. a phosphatidylcholine + H2O => phosphocholine + a 1,2-diacyl-sn-glycerol + H+ (EC 3.1.4.3; PHOSPHOLIPASE-C-RXN)
   enzyme: non-specific phospholipase C5 [Arabidopsis thaliana], encoded by AT3G03540; evidence: PMID 18564386. Note: There are two characterized non-specific phospholipase C (NPC) genes in Arabidopsis, NPC4 and NPC5. NPC activity in npc4 mutant was strongly reduced, suggesting that NPC4 is the most active NPC. In vitro activity assay also showed a 40-fold higher activity for NPC4. NPC4 is located at the plasma membrane, whereas NPC5 is located in the cytosol. The biological role of NPC5 was indicated in galactolipid biosynthesis in the chloroplasts. Under phosphate deprivation, NPC5 is transported from the cytosol to the chloroplast, and the diacylglycerol produced from NPC5 is used in galactolipid biosynthesis.
   enzyme: non-specific phospholipase C4 [Arabidopsis thaliana], encoded by AT3G03530; evidence: PMID 18564386. Note: There are two characterized non-specific phospholipase C (NPC) genes in Arabidopsis, NPC4 and NPC5. NPC activity in npc4 mutant was strongly reduced, suggesting that NPC4 is the most active NPC. In vitro activity assay also showed a 40-fold higher activity for NPC4. NPC4 is located at the plasma membrane, whereas NPC5 is located in the cytosol. The biological role of NPC5 was indicated in galactolipid biosynthesis in the chloroplasts. Under phosphate deprivation, NPC5 is transported from the cytosol to the chloroplast, and the diacylglycerol produced from NPC5 is used in galactolipid biosynthesis.
2. a phosphatidylcholine + H2O => a 1-lysophosphatidylcholine + a fatty acid + H+ (EC 3.1.1.32; PHOSPHOLIPASE-A1-RXN)
   enzyme: phospholipase A1 [Arabidopsis thaliana], encoded by AT3G03310
   enzyme: phospholipase A1 [Arabidopsis thaliana], encoded by AT1G05800; located in chloroplast; evidence: PMID 18267087. Note: DGL (AT1G05800) is a DAD1 (AT2G44810) homolog. Its phospholipase A1 activity was demonstrated in vitro. In the in vitro assay, DGL was also shown had galactolipase activities towards DGDG and MGDG. The activities with DGDG and MGDG were 3 fold higher and 20% lower, respectively, when compared with the substrate phosphatidylcholine. DGL and DAD1 are the only two phospholipase A1 enzymes involved in jasmonic acid biosynthesis.
   enzyme: phospholipase A1 [Arabidopsis thaliana], encoded by AT4G16820, AT1G06800, AT2G30550; located in chloroplast; evidence: PMID 19682287. Note: Purified recombinant protein was assayed for acylhydrolase activities. The enzyme hydrolyzed phosphatidylcholine, glycolipids (MGDG and DGDG) as well as triacylglycerol.
   enzyme: phospholipase A1 [Arabidopsis thaliana], encoded by AT2G44810; located in chloroplast; evidence: PMID 11595796, 18267087. Note: DAD1 is a sn-1-specific phospholipase. The hydrolytic activity of DAD1 with phosphatidylcholine was demonstrated in vitro. In in vitro assay, DAD1 also had galactolipase activities towards DGDG and MGDG. However the activities with DGDG and MGDG were 50% and 20% lower, respectively, when compared with phosphatidylcholine. DAD1 is involved in JA biosynthesis.
   enzyme: phospholipase A1 [Arabidopsis thaliana], encoded by AT1G51440; evidence: PMID 19682287. Note: Purified recombinant protein was assayed for acylhydrolase activities. The enzyme hydrolyzed phosphatidylcholine, glycolipids (MGDG and DGDG) as well as triacylglycerol.
   enzyme: phospholipase A1 [Arabidopsis thaliana], encoded by AT2G31690; located in chloroplast; evidence: PMID 17259290. Note: The cDNA encoding triacylglycerol lipase has been identified and characterized in Arabidopsis thaliana. The molecular function of hydrolyzing long chain triacylglyceride has been demonstrated by recombinant expression and characterization of the protein in E. coli. The triacylglycerol lipase is localized in plastoglobuli within the chloroplast stroma. It has been shown that transgenic Arabidopsis plants expressing a antisense construct of the gene are stunted and have severely disorganized thylakoids. It has been concluded that At2g31690 encodes for a triacylglycerol lipase that is involved in both leaf senescence and maintaining the structural integrity of the chloroplast.
   enzyme: phospholipase A1 [Arabidopsis thaliana], encoded by AT1G61850; evidence: PMID 17475618. Note: The At1G61850 encoded acyl hydrolase accepts a broad range of substrates. Among all, oxylipin-containing glycolipids MGDG and DGDG are the best substrates, followed by non-oxylipin MGDG and DGDG, and to a less extend PG. Among the phospholipids, PG is by far the best substrate, followed by PI, PC, and PE with a sn-1 hydrolysis preference. Also accepts PA and PS but with a sn-2 hydrolysis preference.
3. a phosphatidylcholine + H2O => a 2-lysophosphatidylcholine + a fatty acid + H+ (EC 3.1.1.4; PHOSPHOLIPASE-A2-RXN)
   enzyme: phospholipase A2 [Arabidopsis thaliana], encoded by AT2G06925, AT4G29460; evidence: PMID 16140037. Note: Plant PLA2s can be classified into two groups, the secretory and the patatin-like. The secretory group is sn-2-specific, whereas the patatin-like PLA2s can also hydrolyze the sn-1 acyl groups of phospholipids. There are four members of the Arabidopsis secretory PLA2s. PLA2-alpha exhibits an acyl preference for linoleoyl over palmitoyl, whereas PLA2-beta has an opposite preference. Neither PLA2-gamma nor PLA2-delta has any specific acyl preference. PLA2-alpha and beta also displayed slight headgroup preference for phosphatidylethanolamine (PE) over phosphatidylcholine (PC). PLA2-gamma and delta had strong preference for PE over PC.
   enzyme: phospholipase A [Arabidopsis thaliana], gene not recorded; evidence: PMID 12226489. Note: The enzyme activity of AtPLA IVA in hydrolyzing phosphotidylcholine was proved in E.coli. The Arabidopsis phospholipase AtPLA IVA is a patatin-like phospholipase. It hydrolyzes both sn-1 and sn-2 acyl groups of phospholipids. The enzyme activity of AtPLA IVA was proved in E.coli.
4. a phosphatidylcholine + H2O => a phosphatidate + choline + H+ (EC 3.1.4.4; PHOSCHOL-RXN)
   enzyme: phospholipase D [Arabidopsis thaliana], encoded by AT4G35790; located in membrane; evidence: PMID 11706190. Note: The highest activity of PLD delta was detected in the plasma membrane of old leaf, stem, flower and root. As a unique isoform of PLD, PLD delta is the only oleate dependent isoform.
   enzyme: phospholipase D [Arabidopsis thaliana], gene not recorded (protein AT3G15730-CPLX); located in membrane; evidence: PMID 10198096, 11891260. Note: Five isoforms of phospholipase D, alpha, beta, gamma, delta, and zeta, have been reported and their catalytic activities have been demonstrated in E.coli. These isoforms are classified based upon their requirements of Ca2+ for activity, dependence on phosphotidyl-4,5-bisphosphate (PIP2), and dependence on other phospholipids for activity. PLDα requires milimolar Ca2+, is PIP2-independent, and does not require binding of other phospholipids for activity. Its highest activity was detected in the plasma membrane.
   enzyme: phospholipase D [Arabidopsis thaliana], encoded by PLD epsilon (AT1G55180); located in plasma membrane (sensu Viridiplantae)
   enzyme: phospholipase D [Arabidopsis thaliana], gene not recorded (protein AT4G11850-CPLX); evidence: PMID 10198096. Note: The enzyme activity of PLD gamma was detected in the plasma membrane, intracellular membrane, clathrin-coated vesicles, mitochondria, and nuclei. Its highest activity was found in old, senescing leaves.
   enzyme: phospholipase D [Arabidopsis thaliana], gene not recorded (protein AT2G42010-CPLX); evidence: PMID 10198096. Note: PLD β also hydrolyzes phosphatidylethanoamine, phosphatidylglycerol, phosphatidylserine, and N-acylphosphatidylethanoamine. Activity requires the binding of PIP2 and phosphatidylethanoamine, and requires micromolar Ca2+ concentration [PMID 10198096, 11891260].
   enzyme: phospholipase D [Arabidopsis thaliana], gene not recorded (protein AT3G16785-CPLX); evidence: PMID 11891260. Note: PLD zeta is the only Ca2+ independent PLD isoform. It however requires PIP2 for activity.
   enzyme: phospholipase D [Ricinus communis], encoded by L33686
5. a 1-phosphatidyl-1D-myo-inositol 4,5-bisphosphate + H2O => a 1,2-diacyl-sn-glycerol + D-myo-inositol (1,4,5)-trisphosphate + H+ (EC 3.1.4.11; 3.1.4.11-RXN)
   enzyme: phospholipase C [Arabidopsis thaliana], encoded by G-1101; located in membrane; evidence: PMID 11377433. Note: In plants, two types of PLC have been reported. Type I is in the cytosol and it hydrolyzes phosphotidylinositol (PI) and requires milimolar Ca 2+. Type II is in the plasma membrane which hydrolyzes phosphotidylinositol-4,5-bisphosphate (PIP2) and requires micromolar Ca2+. AtPLC2 is a type II PLC. Its catalytic activity has been proved in E.coli.
   enzyme: phosphatidylinositol 4,5-bisphosphate lipase C [Triticum aestivum], gene not recorded; activated by Mg2+, Ca2+; inhibited by Mn2+; evidence: PMID 1310875. Note: A phospholipase C was partially purified from highly purified wheat plasma membranes. The wheat phospholipase C acts on both phosphatidylinositol 4,5-bisphosphate, PI(4,5)P2, and phosphatidylinositol 4-phosphate (PI4P). The specific activities towards PI(4,5)P2 and PI4P were 10 umol/min/mg and 5 umol/min/mg, respectively. Phosphatidylinositol was not accepted as a substrate. The enzyme had an absolute requirement of Ca2+ for basal activity with both substrates. Mg2+ further enhanced the enzyme activities.
   enzyme: phospholipase C [Arabidopsis thaliana], gene not recorded; evidence: PMID 7732004. Note: The catalytic activity of AtPLC1 was demonstrated in E.coli. It is able to hydrolyze phosphotidylinositol-4,5-bisphosphate (PIP2), and the enzyme activity requires micromolar Ca2+.

Genes (17): AT3G03540, AT3G03530, AT3G03310, AT1G05800, AT4G16820, AT2G44810, AT1G51440, AT1G06800, AT2G31690, AT1G61850, AT2G30550, AT2G06925, AT4G29460, AT4G35790, PLD epsilon, L33686, G-1101

Identifier: LIPASYN-PWY
Pathway class: Fatty Acid and Lipid Degradation; Metabolic Clusters
Linked pathways: inositol_145-trisphosphate -> lipid-dependent phytate biosynthesis I (via Ins(1,4,5)P₃)
References: PMID 2775252, 8528610, 12132576, 11377433, 18564386, 16658734, 15355352, 12226489, 11595796, 11706190, 15130548, 16140037

Summary:
Phospholipases hydrolyze phospholipids, and are ubiquitous in all organisms. In plants, at least four types of phospholipases have been reported including phospholipase A1 (PLA1), phospholipase A2 (PLA2), phospholipase C (PLC), and phospholipase D (PLD). PLAs are directly implicated in the removal of unusual fatty acids from phospholipids for their integration into triacylglycerol. PLAs are also involved in plant signal transduction, such as responding to auxin stimulation of growth, pathogen and elicitor (reviewed in[PMID 15130548]). PLCs hydrolyze phosphotidylinositol 4,5-bisphosphate (PIP2) to inositol 1,4,5-triphosphate and diacylglycerol, and are thus important in secondary messenger pathways[PMID 11377433]. Broad physiological activities have been postulated for PLDs, including plant responses to abscisic acid, ethylene, wounding, pathogen elicitation, seed germination, water loss, and nodulation[PMID 11706190]. PLA1 and PLA2 specifically hydrolyze the sn-1 and sn-2 acyl ester bond of phospholipids, respectively. In addition to PLA, phospholipase B (PLB) sequentially removes both sn-1 and sn-2 acyl groups of phospholipids.
